Organism: Homo sapiens

Regulation collected from pathway and interaction resources:
- AR (Androgen receptor) regulates transcription of [this gene product] [HTRIdb; PMID 20610535]
- FOXP3 (Forkhead box protein P3) regulates transcription of [this gene product] [HTRIdb; PMID 20554955]
- Binding partners, no direction known: SEC11A [HINT, IntAct; PMID 33961781, 34388369]; SEC11C [HINT, IntAct; PMID 33961781, 34388369]

Intercellular roles and location: intracellular, transmembrane, transmembrane predicted

Target: SPCS3
Identifier: P61009
Protein name: Signal peptidase complex subunit 3